MNXR110427: R06659

Reaction: dTDP (MNXM152) + 3 H(+) (MNXM1) + 100-1 (MNXM6047) = dTDP-beta-L-rhodinose (MNXM3590) + Urdamycinone B (MNXM5985)
Mass and charge balanced.

The same reaction in each source database:
- KEGG R06659: Urdamycinone B + dTDP-beta-L-rhodinose <=> 100-1 + dTDP
- ModelSEED rxn04494 (R06659): Urdamycinone B + dTDP-beta-L-rhodinose = dTDP + 100-1
